Lilrb4: innate immunity interactions
Curated in InnateDB. Organism: Mus musculus.

- Stat4 interacts with Lilrb4 (transcriptional regulation; Lilrb4 dna). chromatin immunoprecipitation array, CD4-positive helper T cell, PMID 19710469